Data on one enzyme class from the literature (BRENDA)
Reaction: Carbamoyl phosphate + (S)-(carbamoylamino)glycine = phosphate + Allantoate

Natural substrates and products:
- phosphate + allantoate <=> carbamoyl phosphate + (S)-(carbamoylamino)glycine; Rubrobacter xylanophilus [Barba 2013]

Substrates and products:
- carbamoyl phosphate + (S)-(carbamoylamino)glycine <=> phosphate + allantoate; Rubrobacter xylanophilus [Barba 2013]

Specific activity:
- 0.05 µmol/min/mg (substrate allantoate, pH 6.8, 37°C); Rubrobacter xylanophilus [Barba 2013]
- 5913 µmol/min/mg (substrate allantoate, pH 6.8, 60°C); Rubrobacter xylanophilus [Barba 2013]

Function:
- physiological function (the enzyme is involved in purine degradation); Rubrobacter xylanophilus [Barba 2013]

Subunits:
- dimer (2 * 37000, SDS-PAGE, plus a band of the dimer at 80000); Rubrobacter xylanophilus [Barba 2013]

Enzyme: EC 2.1.3.16: ureidoglycine carbamoyltransferase.
Class: Transferases > Transferring one-carbon groups > Carboxy- and carbamoyltransferases
Synonyms: Rxyl_2847, UGTCase
Protein:
- Rxyl_2847 (L7Z523); Rubrobacter xylanophilus [Barba 2013]
Names used:
- Rxyl_2847; Rubrobacter xylanophilus [Barba 2013]
- UGTCase; Rubrobacter xylanophilus [Barba 2013]

References:
[Barba 2013] Barba, M.; Dutoit, R.; Legrain, C.; Labedan, B. Identifying reaction modules in metabolic pathways bioinformatic deduction and experimental validation of a new putative route in purine catabolism (2013), BMC Syst. Biol., 7, 99 .